Protein lipoylation via endogenous pathway in Pyrobaculum aerophilum (strain ATCC 51768 / DSM 7523 / JCM 9630 / CIP 104966 / NBRC 100827 / IM2)

Class: Protein modification

Sub-pathway: protein N(6)-(lipoyl)lysine from octanoyl-[acyl-carrier-protein]
Step 1 of 2: Probable octanoyltransferase, gene lipB (PAE2651), UniProt Q8ZUR4, EC 2.3.1.181
  octanoyl-[ACP] + L-lysyl-[protein] = N(6)-octanoyl-L-lysyl-[protein] + holo-[ACP] + H(+) [RHEA:17665]
  Location: Cytoplasm
  Function: Catalyzes the transfer of endogenously produced octanoic acid from octanoyl-acyl-carrier-protein onto the lipoyl domains of lipoate-dependent enzymes. Lipoyl-ACP can also act as a substrate although octanoyl-ACP is likely to be the physiological substrate.
  Evidence for the pathway: by sequence model
Step 2 of 2: Lipoyl synthase, gene lipA (PAE2643), UniProt Q8ZUR9, EC 2.8.1.8
  [[Fe-S] cluster scaffold protein carrying a second [4Fe-4S](2+) cluster] + N(6)-octanoyl-L-lysyl-[protein] + 2 oxidized [2Fe-2S]-[ferredoxin] + 2 S-adenosyl-L-methionine + 4 H(+) = [[Fe-S] cluster scaffold protein] + N(6)-[(R)-dihydrolipoyl]-L-lysyl-[protein] + 4 Fe(3+) + 2 hydrogen sulfide + 2 5'-deoxyadenosine + 2 L-methionine + 2 reduced [2Fe-2S]-[ferredoxin] [RHEA:16585]
  Cofactors: [4Fe-4S] cluster
  Location: Cytoplasm
  Evidence for the pathway: by sequence model
